Ap2b1: innate immunity interactions
Curated in InnateDB. Organism: Mus musculus.

Eed interacts with Ap2b1 (physical association). coimmunoprecipitation, stem cell, embryo, PMID 24457600; affinity chromatography technology, PMID 24457600